Pathway: (R)-pantothenate biosynthesis
Organism: Dechloromonas aromatica (strain RCB)

Class: Cofactor biosynthesis

Sub-pathway: (R)-pantoate from 3-methyl-2-oxobutanoate
Step 1 of 2: 3-methyl-2-oxobutanoate hydroxymethyltransferase, gene panB (Daro_3185), UniProt Q47B66, EC 2.1.2.11
  (6R)-5,10-methylene-5,6,7,8-tetrahydrofolate + 3-methyl-2-oxobutanoate + H2O = 2-dehydropantoate + (6S)-5,6,7,8-tetrahydrofolate [RHEA:11824]
  Cofactors: Mg(2+)
  Location: Cytoplasm
  Evidence for the pathway: by sequence model

Sub-pathway: beta-alanine from L-aspartate
Step 1 of 1: Aspartate 1-decarboxylase, gene panD (Daro_3187), UniProt Q47B64, EC 4.1.1.11
  L-aspartate + H(+) = beta-alanine + CO2 [RHEA:19497]
  Cofactors: pyruvate
  Location: Cytoplasm
  Function: Catalyzes the pyruvoyl-dependent decarboxylation of aspartate to produce beta-alanine.
  Evidence for the pathway: by sequence model

Sub-pathway: (R)-pantothenate from (R)-pantoate and beta-alanine
Step 1 of 1: Pantothenate synthetase, gene panC (Daro_3186), UniProt Q47B65, EC 6.3.2.1
  (R)-pantoate + beta-alanine + ATP = (R)-pantothenate + AMP + diphosphate + H(+) [RHEA:10912]
  Location: Cytoplasm
  Function: Catalyzes the condensation of pantoate with beta-alanine in an ATP-dependent reaction via a pantoyl-adenylate intermediate.
  Evidence for the pathway: by sequence model
